MNXR112776: R09346

Reaction: Rabelomycin (MNXM739097) = 11-Deoxylandomycinone (MNXM9668)
Not balanced or not checked.
Compounds:
- Rabelomycin (MNXM739097; chebi:32086), C19H14O6, charge 0, SMILES C[C@]1(O)CC(=O)C2=C(C=C(O)C3=C2C(=O)C2=CC=CC(O)=C2C3=O)C1
- 11-Deoxylandomycinone (MNXM9668; chebi:81889), C19H14O5, charge 0, SMILES CC1=CC2=C(C(O)=C1)C1=C(C(=O)C3=C(O)C=CC=C3C1=O)[C@H](O)C2

The same reaction in each source database:
- KEGG R09346: Rabelomycin <=> 11-Deoxylandomycinone
- ModelSEED rxn16187 (R09346): Rabelomycin = 11-Deoxylandomycinone
